ifng1 (ZFIN:ZDB-GENE-040629-1)
GO-CAM causal activity model. Organism: Danio rerio.

Annotated activities:
- ifng1 acts causally upstream of or within hemopoiesis [mutant phenotype: PMID 25490269]
- ifng1 acts causally upstream of or within response to virus [direct assay: PMID 16777275]
- ifng1 acts causally upstream of or within immune response [direct assay: PMID 16005068]
- ifng1 acts causally upstream of or within endothelial to hematopoietic transition [mutant phenotype: PMID 25490269]
- ifng1 acts causally upstream of or within defense response to bacterium [mutant phenotype: PMID 19779068]